Pathway figure: Categorically, the regulatory matrix entities segregate into two functionally distinct classes, activators (decorin, collagen VI, kringle 5, and endostatin) and inhibitor (laminin A2)
Paper: Instructive Roles of Extracellular Matrix on Autophagy. Thomas Neill, et al. Am J Pathol. 2014 Aug;184(8):2146-2153. PMC4116694, Figure 2

Caption: Categorically, the regulatory matrix entities segregate into two functionally distinct classes, activators (decorin, collagen VI, kringle 5, and endostatin) and inhibitor (laminin α2). Binding of each discrete molecule to a cognate receptor permits a multitude of signaling cascades that terminate on shared autophagic components. Cell- and tissue-specific modulation of this common core (Peg3, beclin 1, and LC3) ultimately dictates a pro- or anti-autophagic response. Please see text, where indicated, for complete pathway analyses. P-APMK, phosphorylated adenosine 5′-monophsophate-activated protein kinase.
